Left side:
- 3-oxo-(6Z,9Z,12Z,15Z,18Z,21Z)-tetracosahexaenoyl-CoA [(6Z,9Z,12Z,15Z,18Z,21Z)-3-oxotetracosahexaenoyl-CoA(4−)]: CHEBI:74304; formula C45H64N7O18P3S, charge -4; SMILES CC/C=C\C/C=C\C/C=C\C/C=C\C/C=C\C/C=C\CCC(=O)CC(=O)SCCNC(=O)CCNC(=O)[C@H](O)C(C)(C)COP(=O)([O-])OP(=O)([O-])OC[C@H]1O[C@@H](n2cnc3c(N)ncnc32)[C@H](O)[C@@H]1OP(=O)([O-])[O-]
- CoA [coenzyme A(4−)]: CHEBI:57287; formula C21H32N7O16P3S, charge -4; SMILES CC(C)(COP(=O)([O-])OP(=O)([O-])OC[C@H]1O[C@@H](n2cnc3c(N)ncnc32)[C@H](O)[C@@H]1OP(=O)([O-])[O-])[C@@H](O)C(=O)NCCC(=O)NCCS
Right side:
- (4Z,7Z,10Z,13Z,16Z,19Z)-docosahexaenoyl-CoA [(4Z,7Z,10Z,13Z,16Z,19Z)-docosahexaenoyl-CoA(4−)]: CHEBI:74298; formula C43H62N7O17P3S, charge -4; SMILES CC/C=C\C/C=C\C/C=C\C/C=C\C/C=C\C/C=C\CCC(=O)SCCNC(=O)CCNC(=O)[C@H](O)C(C)(C)COP(=O)([O-])OP(=O)([O-])OC[C@H]1O[C@@H](n2cnc3c(N)ncnc32)[C@H](O)[C@@H]1OP(=O)([O-])[O-]
- acetyl-CoA [acetyl-CoA(4−)]: CHEBI:57288; formula C23H34N7O17P3S, charge -4; SMILES CC(=O)SCCNC(=O)CCNC(=O)[C@H](O)C(C)(C)COP(=O)([O-])OP(=O)([O-])OC[C@H]1O[C@@H](n2cnc3c(N)ncnc32)[C@H](O)[C@@H]1OP(=O)([O-])[O-]
Reaction SMILES (left to right): CC/C=C\C/C=C\C/C=C\C/C=C\C/C=C\C/C=C\CCC(=O)CC(=O)SCCNC(=O)CCNC(=O)[C@H](O)C(C)(C)COP(=O)([O-])OP(=O)([O-])OC[C@H]1O[C@@H](N2C=NC3=C2N=CN=C3N)[C@H](O)[C@@H]1OP(=O)([O-])[O-].CC(C)(COP(=O)([O-])OP(=O)([O-])OC[C@H]1O[C@@H](N2C=NC3=C2N=CN=C3N)[C@H](O)[C@@H]1OP(=O)([O-])[O-])[C@@H](O)C(=O)NCCC(=O)NCCS>>CC/C=C\C/C=C\C/C=C\C/C=C\C/C=C\C/C=C\CCC(=O)SCCNC(=O)CCNC(=O)[C@H](O)C(C)(C)COP(=O)([O-])OP(=O)([O-])OC[C@H]1O[C@@H](N2C=NC3=C2N=CN=C3N)[C@H](O)[C@@H]1OP(=O)([O-])[O-].CC(=O)SCCNC(=O)CCNC(=O)[C@H](O)C(C)(C)COP(=O)([O-])OP(=O)([O-])OC[C@H]1O[C@@H](N2C=NC3=C2N=CN=C3N)[C@H](O)[C@@H]1OP(=O)([O-])[O-]
Status: approved, chemically balanced.

Enzymes curated in Swiss-Prot (5 proteins, 3 organisms):
- Homo sapiens (Human): ACAA1, 3-ketoacyl-CoA thiolase, peroxisomal (P09110; physiological direction left-to-right; curator inference; PMID:11734571)
- Mus musculus (Mouse): Acaa1b, 3-ketoacyl-CoA thiolase B, peroxisomal (Q8VCH0; physiological direction left-to-right; by similarity); Acaa1a, 3-ketoacyl-CoA thiolase A, peroxisomal (Q921H8; physiological direction left-to-right; by similarity)
- Rattus norvegicus (Rat): Acaa1b, 3-ketoacyl-CoA thiolase B, peroxisomal (P07871; physiological direction left-to-right; by similarity); Acaa1a, 3-ketoacyl-CoA thiolase A, peroxisomal (P21775; physiological direction left-to-right; by similarity)

Literature: PMID:10903473

These participants make up RHEA:39131: 3-oxo-(6Z,9Z,12Z,15Z,18Z,21Z)-tetracosahexaenoyl-CoA + CoA = (4Z,7Z,10Z,13Z,16Z,19Z)-docosahexaenoyl-CoA + acetyl-CoA
Gene Ontology function: GO:0003988 acetyl-CoA C-acyltransferase activity
Cross-references: Reactome R-HSA-2066788.3
Specific form of: a very long-chain fatty acyl-CoA + acetyl-CoA = a very-long-chain 3-oxoacyl-CoA + CoA (RHEA:78895)
